Equation: L-histidine + H(+) = histamine + CO2
Participants:
- L-histidine [L-histidine zwitterion]: CHEBI:57595; formula C6H9N3O2, charge 0; SMILES [NH3+][C@@H](Cc1c[nH]cn1)C(=O)[O-]
- H(+) [hydron]: CHEBI:15378; formula H, charge 1; SMILES [H+]
- histamine [histaminium]: CHEBI:58432; formula C5H10N3, charge 1; SMILES [NH3+]CCc1c[nH]cn1
- CO2 [carbon dioxide]: CHEBI:16526; formula CO2, charge 0; SMILES O=C=O
Reaction SMILES (left to right): [NH3+][C@@H](CC1=CNC=N1)C(=O)[O-].[H+]>>[NH3+]CCC1=CNC=N1.O=C=O
Status: approved, chemically balanced.

Enzymes curated in Swiss-Prot (25 proteins, 25 organisms):
- Homo sapiens (Human): HDC (P19113; experimental; PMID:22767596)
- Morganella morganii (Proteus morganii): hdc (P05034; experimental; PMID:3733745)
- Acinetobacter baumannii (strain AB0057): hdc (B7I459; by sequence model)
- Acinetobacter baumannii (strain AB307-0294): hdc (B7GZJ8; by sequence model)
- Acinetobacter baumannii (strain ACICU): hdc (B2HVG6; by sequence model)
- Acinetobacter baumannii (strain ATCC 17978 / DSM 105126 / CIP 53.77 / LMG 1025 / NCDC KC755 / 5377): hdc (A3M7A4; by sequence model)
- Acinetobacter baumannii (strain AYE): hdc (B0VBU8; by sequence model)
- Bos taurus (Bovine): HDC (Q5EA83)
- Clostridium perfringens (strain 13 / Type A): hdc (P0C2E5)
- Clostridium perfringens (strain ATCC 13124 / DSM 756 / JCM 1290 / NCIMB 6125 / NCTC 8237 / Type A): hdc (Q0TU55)
- Drosophila melanogaster (Fruit fly): Hdc (Q05733; physiological direction left-to-right; curator inference; PMID:8096176)
- Klebsiella aerogenes (Enterobacter aerogenes): hdc (P28577)
- Klebsiella ornithinolytica (Raoultella ornithinolytica): hdc (Q8L0Z4)
- Klebsiella planticola (Raoultella planticola): hdc (P28578)
- Lactobacillus sp. (strain 30a): hdcA (P00862)
- Lentilactobacillus buchneri (Lactobacillus buchneri): (P04193)
- Mesorhizobium japonicum (strain LMG 29417 / CECT 9101 / MAFF 303099) (Mesorhizobium loti (strain MAFF 303099)): hdc (Q98A07; by sequence model)
- Micrococcus sp: (P00863)
- Mus musculus (Mouse): Hdc (P23738)
- Pseudomonas entomophila (strain DSM 28517 / CCUG 61470 / CECT 7985 / L48): hdc (Q1IAK7; by sequence model)
- Pseudomonas fluorescens: hdc (P95477; by sequence model)
- Rattus norvegicus (Rat): Hdc (P16453)
- Solanum lycopersicum (Tomato) (Lycopersicon esculentum): HDC (P54772)
- Vibrio anguillarum (strain ATCC 68554 / 775) (Listonella anguillarum): hdc (Q56581; by sequence model)
- Vibrio campbellii (strain ATCC BAA-1116): hdc (A7MVI6; by sequence model)

Literature: PMID:16747851, PMID:22767596, PMID:5681461, PMID:5216347, PMID:32871134

Enzyme classification: EC 4.1.1.22, histidine decarboxylase
Gene Ontology function: GO:0004398 histidine decarboxylase activity
Cross-references: MetaCyc HISTIDINE-DECARBOXYLASE-RXN; M-CSA M0049; Reactome R-HSA-977301.3; KEGG R01167
Rhea entry RHEA:20840.
